Curated model of A. baumannii ATCC 19606 (BioModels MODEL2406250008): Purine metabolism
Organism: Acinetobacter baumannii ATCC 19606 = CIP 70.34 = JCM 6841
61 reactions and 52 genes.

1. P1,P4-bis(5'-adenosyl)-tetraphosphate nucleotidebisphosphohydrolase (R00125), EC 3.6.1.41
   P1,P4-Bis(5'-adenosyl)tetraphosphate + H2O → 2 ADP  (cytoplasm)
   Genes: PROKKA_01647

2. Adenosine 5'-monophosphate phosphohydrolase (R00183), EC 3.1.3.5
   H2O + AMP → Adenosine + Orthophosphate  (cytoplasm)
   Genes: PROKKA_02917 or PROKKA_02138 or PROKKA_02874

3. Adenosine aminohydrolase (R01560), EC 3.5.4.4
   Adenosine + H2O → Inosine + Ammonia  (cytoplasm)
   Genes: PROKKA_03362 or PROKKA_00480

4. ATP:AMP phosphotransferase (R00127), EC 2.7.4.3
   ATP + AMP → 2 ADP  (cytoplasm)
   Genes: PROKKA_00285

5. ATP:GDP phosphotransferase (R00330), EC 2.7.4.6
   GDP + ATP ⇌ GTP + ADP  (cytoplasm)
   Genes: PROKKA_00620

6. ATP:GTP 3'-diphosphotransferase (R00429), EC 2.7.6.5
   ATP + GTP → Guanosine 3'-diphosphate 5'-triphosphate + AMP  (cytoplasm)
   Genes: PROKKA_00563

7. guanosine 3'-diphosphate 5'-triphosphate 5'-phosphohydrolase (R03409), EC 3.6.1.11, 3.6.1.40
   Guanosine 3'-diphosphate 5'-triphosphate + H2O → Guanosine 3',5'-bis(diphosphate) + Orthophosphate  (cytoplasm)
   Genes: PROKKA_00535

8. guanosine-3',5'-bis(diphosphate) 3'-diphosphohydrolase (R00336), EC 3.1.7.2
   Guanosine 3',5'-bis(diphosphate) + H2O → GDP + Diphosphate  (cytoplasm)
   Genes: PROKKA_01470

9. ATP:sulfate adenylyltransferase (R00529), EC 2.7.7.4
   Sulfate + ATP → Diphosphate + Adenylyl sulfate  (cytoplasm)
   Genes: PROKKA_00264 and PROKKA_00263

10. ATP:adenylylsulfate 3'-phosphotransferase (R00509), EC 2.7.1.25
   Adenylyl sulfate + ATP → ADP + 3'-Phosphoadenylyl sulfate  (cytoplasm)

11. ATP:IDP phosphotransferase (R00722), EC 2.7.4.6
   IDP + ATP ⇌ ITP + ADP  (cytoplasm)
   Genes: PROKKA_00620

12. Inosine 5'-triphosphate pyrophosphohydrolase (R00720), EC 3.6.1.8, 3.6.1.19
   ITP + H2O → IMP + Diphosphate  (cytoplasm)
   Genes: PROKKA_00561

13. Inosine 5'-monophosphate phosphohydrolase (R01126), EC 3.1.3.5
   IMP + H2O → Inosine + Orthophosphate  (cytoplasm)
   Genes: PROKKA_02917 or PROKKA_02138 or PROKKA_02874

14. IMP 1,2-hydrolase (decyclizing) (R01127), EC 2.1.2.3, 3.5.4.10
   1-(5'-Phosphoribosyl)-5-formamido-4-imidazolecarboxamide ⇌ IMP + H2O  (cytoplasm)
   Genes: PROKKA_02455

15. IMP:NAD+ oxidoreductase (R01130), EC 1.1.1.205
   IMP + NAD+ + H2O → Xanthosine 5'-phosphate + NADH + H+  (cytoplasm)
   Genes: PROKKA_01220

16. Xanthosine-5'-phosphate:L-glutamine amido-ligase (AMP-forming) (R01231), EC 6.3.5.2
   Xanthosine 5'-phosphate + ATP + L-Glutamine → GMP + L-Glutamate + AMP + Diphosphate  (cytoplasm)
   Genes: PROKKA_02537 or PROKKA_00973

17. ATP:GMP phosphotransferase (R00332), EC 2.7.4.8
   GMP + ATP → GDP + ADP  (cytoplasm)
   Genes: PROKKA_01472

18. guanosine 5'-monophosphate phosphohydrolase (R01227), EC 3.1.3.5
   GMP + H2O → Guanosine + Orthophosphate  (cytoplasm)
   Genes: PROKKA_02917 or PROKKA_02138 or PROKKA_02874

19. GMP:diphosphate 5-phospho-alpha-D-ribosyltransferase (R01229), EC 2.4.2.7, 2.4.2.8, 2.4.2.22
   Diphosphate + GMP ⇌ 5-Phospho-alpha-D-ribose 1-diphosphate + Guanine  (cytoplasm)
   Genes: PROKKA_01614

20. AMP:diphosphate phospho-D-ribosyltransferase (R00190), EC 2.4.2.8
   Adenine + 5-Phospho-alpha-D-ribose 1-diphosphate → AMP + Diphosphate  (cytoplasm)
   Genes: PROKKA_01614 or PROKKA_01161

21. 5-Phosphoribosylamine:diphosphate phospho-alpha-D-ribosyltransferase (glutamate-amidating) (R01072), EC 2.4.2.14
   5-Phospho-alpha-D-ribose 1-diphosphate + L-Glutamine + H2O → 5-Phosphoribosylamine + Diphosphate + L-Glutamate  (cytoplasm)
   Genes: PROKKA_02373

22. 5-Phospho-D-ribosylamine:glycine ligase (ADP-forming) (R04144), EC 6.3.4.13
   5-Phosphoribosylamine + ATP + Glycine → 5'-Phosphoribosylglycinamide + ADP + Orthophosphate  (cytoplasm)
   Genes: PROKKA_02454

23. 10-Formyltetrahydrofolate:5'-phosphoribosylglycinamide formyltransferase (R04325), EC 2.1.2.2
   5'-Phosphoribosylglycinamide + 10-Formyltetrahydrofolate → 5'-Phosphoribosyl-N-formylglycinamide + Tetrahydrofolate  (cytoplasm)
   Genes: PROKKA_01997 or PROKKA_03202

24. 10-Formyltetrahydrofolate:5'-phosphoribosyl-5-amino-4-imidazolecarboxamide formyltransferase (R04560), EC 2.1.2.3
   1-(5'-Phosphoribosyl)-5-amino-4-imidazolecarboxamide + 10-Formyltetrahydrofolate ⇌ 1-(5'-Phosphoribosyl)-5-formamido-4-imidazolecarboxamide + Tetrahydrofolate  (cytoplasm)
   Genes: PROKKA_02455

25. 5'-Phosphoribosylformylglycinamide:L-glutamine amido-ligase (ADP-forming) (R04463), EC 6.3.5.3
   5'-Phosphoribosyl-N-formylglycinamide + ATP + L-Glutamine + H2O → 2-(Formamido)-N1-(5'-phosphoribosyl)acetamidine + L-Glutamate + ADP + Orthophosphate  (cytoplasm)
   Genes: PROKKA_02019

26. 2-(Formamido)-N1-(5-phosphoribosyl)acetamidine cyclo-ligase (ADP-forming) (R04208), EC 6.3.3.1
   2-(Formamido)-N1-(5'-phosphoribosyl)acetamidine + ATP → Aminoimidazole ribotide + ADP + Orthophosphate  (cytoplasm)
   Genes: PROKKA_01998

27. IMP:diphosphate phospho-D-ribosyltransferase (R01132), EC 2.4.2.8
   Hypoxanthine + 5-Phospho-alpha-D-ribose 1-diphosphate → Diphosphate + IMP  (cytoplasm)
   Genes: PROKKA_01161

28. IMP:L-aspartate ligase (GDP-forming) (R01135), EC 6.3.4.4
   IMP + GTP + L-Aspartate → N6-(1,2-Dicarboxyethyl)-AMP + GDP + Orthophosphate  (cytoplasm)
   Genes: PROKKA_03431

29. N6-(1,2-dicarboxyethyl)AMP AMP-lyase (fumarate-forming) (R01083), EC 4.3.2.2
   N6-(1,2-Dicarboxyethyl)-AMP → Fumarate + AMP  (cytoplasm)
   Genes: PROKKA_02130

30. 1-(5'-Phosphoribosyl)-5-amino-4-(N-succinocarboxamide)-imidazole AMP-lyase (R04559), EC 4.3.2.2
   1-(5'-Phosphoribosyl)-5-amino-4-(N-succinocarboxamide)-imidazole ⇌ 1-(5'-Phosphoribosyl)-5-amino-4-imidazolecarboxamide + Fumarate  (cytoplasm)
   Genes: PROKKA_02130

31. XMP:pyrophosphate phosphoribosyltransferase (R02142), EC 2.4.2.8, 2.4.2.22
   Xanthine + 5-Phospho-alpha-D-ribose 1-diphosphate → Diphosphate + Xanthosine 5'-phosphate  (cytoplasm)
   Genes: PROKKA_01161 or PROKKA_01614

32. xanthosine 5'-phosphate phosphohydrolase (R02719), EC 3.1.3.5
   Xanthosine 5'-phosphate + H2O → Xanthosine + Orthophosphate  (cytoplasm)
   Genes: PROKKA_02917 or PROKKA_02138 or PROKKA_02874

33. Guanine aminohydrolase (R01676), EC 3.5.4.3
   Guanine + H2O ⇌ Xanthine + Ammonia  (cytoplasm)
   Genes: PROKKA_03643 or PROKKA_01159

34. Hypoxanthine:NAD+ oxidoreductase (R01768), EC 1.17.1.4
   Hypoxanthine + NAD+ ⇌ Xanthine + NADH + H+  (cytoplasm)
   Genes: PROKKA_02187 and PROKKA_02188

35. xanthine:NAD+ oxidoreductase (R02103), EC 1.17.1.4
   Xanthine + NAD+ + H2O ⇌ Urate + NADH + H+  (cytoplasm)
   Genes: PROKKA_02187 and PROKKA_02188

36. ADP-ribose ribophosphohydrolase (R01054), EC 3.6.1.13, 3.6.1.21, 3.6.1.53, 3.6.1.-
   ADP-ribose + H2O → AMP + D-Ribose 5-phosphate  (cytoplasm)
   Genes: PROKKA_00874

37. ATP:D-ribose-5-phosphate diphosphotransferase (R01049), EC 2.7.6.1
   D-Ribose 5-phosphate + ATP → 5-Phospho-alpha-D-ribose 1-diphosphate + AMP  (cytoplasm)
   Genes: PROKKA_02850 or PROKKA_00366

38. D-Ribose 1,5-phosphomutase (R01057), EC 5.4.2.2, 5.4.2.7
   alpha-D-Ribose 1-phosphate ⇌ D-Ribose 5-phosphate  (cytoplasm)
   Genes: PROKKA_00114 or PROKKA_01038

39. ATP:dAMP phosphotransferase (R01547), EC 2.7.4.3, 2.7.4.11
   ATP + dAMP ⇌ ADP + dADP  (cytoplasm)
   Genes: PROKKA_00285

40. ATP:dADP phosphotransferase (R01137), EC 2.7.4.6
   dADP + ATP ⇌ dATP + ADP  (cytoplasm)
   Genes: PROKKA_00620

41. 2'-Deoxyadenosine 5'-diphosphate:oxidized-thioredoxin 2'-oxidoreductase (R02017), EC 1.17.4.1
   ADP + Thioredoxin → dADP + Thioredoxin disulfide + H2O  (cytoplasm)
   Genes: PROKKA_00449 and PROKKA_00451

42. 2'-Deoxyguanosine 5'-diphosphate:oxidized-thioredoxin 2'-oxidoreductase (R02019), EC 1.17.4.1
   GDP + Thioredoxin → dGDP + Thioredoxin disulfide + H2O  (cytoplasm)
   Genes: PROKKA_00449 and PROKKA_00451

43. ATP:dGDP phosphotransferase (R01857), EC 2.7.4.6
   dGDP + ATP ⇌ dGTP + ADP  (cytoplasm)
   Genes: PROKKA_00620

44. 2'-Deoxyguanosine 5'-triphosphate diphosphohydrolase (R01855), EC 3.6.1.19
   dGTP + H2O → dGMP + Diphosphate  (cytoplasm)
   Genes: PROKKA_00561

45. 2'-deoxyguanosine 5'-monophosphate phosphohydrolase (R01968), EC 3.1.3.5, 3.1.3.89
   dGMP + H2O → Deoxyguanosine + Orthophosphate  (cytoplasm)
   Genes: PROKKA_02917 or PROKKA_02138 or PROKKA_02874

46. ATP:dGMP phosphotransferase (R02090), EC 2.7.4.8, 2.7.4.12
   dGMP + ATP ⇌ dGDP + ADP  (cytoplasm)
   Genes: PROKKA_01472

47. dGTP triphosphohydrolase (R01856), EC 3.1.5.1
   dGTP + H2O → Deoxyguanosine + Triphosphate  (cytoplasm)
   Genes: PROKKA_02018

48. 2'-deoxyadenosine 5'-monophosphate phosphohydrolase (R02088), EC 3.1.3.5, 3.1.3.89
   dAMP + H2O → Deoxyadenosine + Orthophosphate  (cytoplasm)
   Genes: PROKKA_02917 or PROKKA_02138 or PROKKA_02874

49. Deoxyadenosine aminohydrolase (R02556), EC 3.5.4.4
   Deoxyadenosine + H2O ⇌ Deoxyinosine + Ammonia  (cytoplasm)
   Genes: PROKKA_03362 or PROKKA_00480

50. XTP pyrophosphohydrolase (R02720), EC 3.6.1.19, 3.6.1.66
   XTP + H2O → Xanthosine 5'-phosphate + Diphosphate  (cytoplasm)
   Genes: PROKKA_00561

51. ATP:dIDP phosphotransferase (R03530), EC 2.7.4.6
   ATP + dIDP ⇌ ADP + dITP  (cytoplasm)
   Genes: PROKKA_00620

52. 2'-Deoxyinosine-5'-triphosphate pyrophosphohydrolase (R03531), EC 3.6.1.19, 3.6.1.66
   dITP + H2O → 2'-Deoxyinosine 5'-phosphate + Diphosphate  (cytoplasm)
   Genes: PROKKA_00561

53. 1-(5-Phosphoribosyl)-5-amino-4-carboxyimidazole:L-aspartate ligase (ADP-forming) (R04591), EC 6.3.2.6
   1-(5-Phospho-D-ribosyl)-5-amino-4-imidazolecarboxylate + ATP + L-Aspartate → 1-(5'-Phosphoribosyl)-5-amino-4-(N-succinocarboxamide)-imidazole + ADP + Orthophosphate  (cytoplasm)
   Genes: PROKKA_01320

54. 5-hydroxyisourate amidohydrolase (R06601), EC 3.5.2.17
   H2O + 5-Hydroxyisourate ⇌ 5-Hydroxy-2-oxo-4-ureido-2,5-dihydro-1H-imidazole-5-carboxylate  (cytoplasm)
   Genes: PROKKA_01252 and PROKKA_02426

55. 5-hydroxy-2-oxo-4-ureido-2,5-dihydro-1H-imidazole-5-carboxylate carboxy-lyase [(S)-allantoin-forming] (R06604), EC 4.1.1.97
   5-Hydroxy-2-oxo-4-ureido-2,5-dihydro-1H-imidazole-5-carboxylate → CO2 + (S)-Allantoin  (cytoplasm)
   Genes: PROKKA_01251

56. (S)-allantoin amidohydrolase (R02425), EC 3.5.2.5
   H2O + (S)-Allantoin ⇌ Allantoate  (cytoplasm)
   Genes: PROKKA_01250

57. Allantoate amidinohydrolase (R02422), EC 3.5.3.4
   Allantoate + H2O ⇌ (-)-Ureidoglycolate + Urea  (cytoplasm)
   Genes: PROKKA_01256

58. Urea amidohydrolase (R00131), EC 3.5.1.5
   Urea + H2O → CO2 + 2 Ammonia  (cytoplasm)
   Genes: PROKKA_00275 and PROKKA_00276 and PROKKA_00274

59. (S)-ureidoglycolate amidohydrolase (decarboxylating) (R00469), EC 4.3.2.3
   (-)-Ureidoglycolate + H2O → Glyoxylate + 2 Ammonia + CO2  (cytoplasm)
   Genes: PROKKA_01257

60. allantoin racemase (R03925), EC 5.1.99.3
   (S)-Allantoin ⇌ (R)(-)-Allantoin  (cytoplasm)
   Genes: PROKKA_03231

61. RNA-3'-phosphate:RNA ligase (cyclizing, GMP-forming) (R10537), EC 6.5.1.5
   GTP → GMP + Diphosphate  (cytoplasm)
   Genes: PROKKA_00561

Genes: PROKKA_01647, PROKKA_00275, PROKKA_00276, PROKKA_00274, PROKKA_02917, PROKKA_02138, PROKKA_02874, PROKKA_00285, PROKKA_01614, PROKKA_01161, PROKKA_00620, PROKKA_01472, PROKKA_01470, PROKKA_00563, PROKKA_01257, PROKKA_00264, PROKKA_00263, PROKKA_00561, PROKKA_02850, PROKKA_00366, PROKKA_00874, PROKKA_00114, PROKKA_01038, PROKKA_02373, PROKKA_02130, PROKKA_02455, PROKKA_01220, PROKKA_03431, PROKKA_02537, PROKKA_00973, PROKKA_03362, PROKKA_00480, PROKKA_03643, PROKKA_01159, PROKKA_02187, PROKKA_02188, PROKKA_02018, PROKKA_00449, PROKKA_00451, PROKKA_01256, PROKKA_01250, PROKKA_00535, PROKKA_03231, PROKKA_02454, PROKKA_01998, PROKKA_01997, PROKKA_03202, PROKKA_02019, PROKKA_01320, PROKKA_01252, PROKKA_02426, PROKKA_01251